surfactin peptide
Homo sapiens, Comparative Toxicogenomics Database, MeSH C009365

Surfactin peptide results in increased expression of protein:
- BAK1, CAPN1, CAPN2, HSP90B1, HSPA5 (PMID 34850538)
- BAX (PMID 19954742)
- HMOX1 (PMID 20833156)

Surfactin peptide results in increased phosphorylation of protein:
- ERN1, MAP3K5, MAPK8, MAPK9 (PMID 34850538)

Surfactin peptide results in increased expression of protein modified form:
- MAPK1, MAPK3 (PMID 19954742)
- CASP3 (PMID 34850538)

Surfactin peptide results in decreased expression of protein:
- BCL2 (PMID 19954742)
- BCL2L1 (PMID 34850538)

Surfactin peptide results in increased cleavage of protein:
- CASP9, PARP1 (PMID 34850538)

Surfactin peptide affects the localization of protein:
- CYCS (PMID 19954742)

Surfactin peptide results in increased expression of mRNA:
- HMOX1 (PMID 20833156)

Interactions in context:
- Acetylcysteine inhibits the reaction [surfactin peptide results in increased expression of BAX protein] (PMID 19954742)
- pyrazolanthrone inhibits the reaction [surfactin peptide results in increased expression of BAX protein] (PMID 19954742)
- Acetylcysteine inhibits the reaction [surfactin peptide results in decreased expression of BCL2 protein] (PMID 19954742)
- pyrazolanthrone inhibits the reaction [surfactin peptide results in decreased expression of BCL2 protein] (PMID 19954742)
- Acetylcysteine inhibits the reaction [surfactin peptide results in increased expression of CASP3 protein modified form] (PMID 34850538)
- CAT protein inhibits the reaction [surfactin peptide results in increased expression of CASP3 protein modified form] (PMID 34850538)
- surfactin peptide results in increased cleavage of and results in increased activity of CASP3 protein (PMID 19954742, 34850538)
- Acetylcysteine inhibits the reaction [surfactin peptide results in increased cleavage of and results in increased activity of CASP6 protein] (PMID 19954742)
- CASP6 protein affects the susceptibility to surfactin peptide (PMID 19954742)
- pyrazolanthrone inhibits the reaction [surfactin peptide results in increased cleavage of and results in increased activity of CASP6 protein] (PMID 19954742)
- surfactin peptide results in increased cleavage of and results in increased activity of CASP6 protein (PMID 19954742)
- surfactin peptide results in increased cleavage of and results in increased activity of CASP9 protein (PMID 19954742)
- CAT protein inhibits the reaction [surfactin peptide results in increased abundance of Reactive Oxygen Species] (PMID 34850538)
- Acetylcysteine inhibits the reaction [surfactin peptide affects the localization of CYCS protein] (PMID 19954742)
- pyrazolanthrone inhibits the reaction [surfactin peptide affects the localization of CYCS protein] (PMID 19954742)
- 2-(2-amino-3-methoxyphenyl)-4H-1-benzopyran-4-one results in decreased susceptibility to [surfactin peptide results in increased expression of HMOX1 mRNA] (PMID 20833156)
- 2-(2-amino-3-methoxyphenyl)-4H-1-benzopyran-4-one results in decreased susceptibility to [surfactin peptide results in increased expression of HMOX1 protein] (PMID 20833156)
- 2-(4-morpholinyl)-8-phenyl-4H-1-benzopyran-4-one results in decreased susceptibility to [surfactin peptide results in increased expression of HMOX1 mRNA] (PMID 20833156)
- 2-(4-morpholinyl)-8-phenyl-4H-1-benzopyran-4-one results in decreased susceptibility to [surfactin peptide results in increased expression of HMOX1 protein] (PMID 20833156)
- Cycloheximide results in decreased susceptibility to [surfactin peptide results in increased expression of HMOX1 protein] (PMID 20833156)
- Dactinomycin results in decreased susceptibility to [surfactin peptide results in increased expression of HMOX1 mRNA] (PMID 20833156)
- HMOX1 protein affects the susceptibility to surfactin peptide (PMID 20833156)
- NFE2L2 protein affects the susceptibility to [surfactin peptide results in increased expression of HMOX1 protein] (PMID 20833156)
- [tin protoporphyrin IX results in decreased activity of HMOX1 protein] results in decreased susceptibility to [surfactin peptide results in decreased susceptibility to [Lipopolysaccharides results in increased secretion of IL1B protein]] (PMID 20833156)
- [tin protoporphyrin IX results in decreased activity of HMOX1 protein] results in decreased susceptibility to [surfactin peptide results in decreased susceptibility to [Lipopolysaccharides results in increased secretion of IL6 protein]] (PMID 20833156)
- [tin protoporphyrin IX results in decreased activity of HMOX1 protein] results in decreased susceptibility to [surfactin peptide results in decreased susceptibility to [Lipopolysaccharides results in increased secretion of TNF protein]] (PMID 20833156)
- surfactin peptide results in decreased susceptibility to [Lipopolysaccharides results in increased secretion of IL1B protein] (PMID 20833156)
- surfactin peptide results in decreased susceptibility to [Lipopolysaccharides results in increased secretion of IL6 protein] (PMID 20833156)
- 4-methylumbelliferone 8-carbaldehyde inhibits the reaction [surfactin peptide results in increased phosphorylation of MAP3K5 protein] (PMID 34850538)
- KIRA6 inhibits the reaction [surfactin peptide results in increased phosphorylation of MAP3K5 protein] (PMID 34850538)
- [[2-(2-amino-3-methoxyphenyl)-4H-1-benzopyran-4-one results in decreased activity of MAPK1 protein] co-treated with [2-(2-amino-3-methoxyphenyl)-4H-1-benzopyran-4-one results in decreased activity of MAPK3 protein]] results in decreased susceptibility to surfactin peptide (PMID 19954742)
- 4-methylumbelliferone 8-carbaldehyde inhibits the reaction [surfactin peptide results in increased phosphorylation of MAPK8 protein] (PMID 34850538)
- KIRA6 inhibits the reaction [surfactin peptide results in increased phosphorylation of MAPK8 protein] (PMID 34850538)
- 4-methylumbelliferone 8-carbaldehyde inhibits the reaction [surfactin peptide results in increased phosphorylation of MAPK9 protein] (PMID 34850538)
- KIRA6 inhibits the reaction [surfactin peptide results in increased phosphorylation of MAPK9 protein] (PMID 34850538)
- surfactin peptide affects the localization of and results in increased expression of NFE2L2 protein (PMID 20833156)
- surfactin peptide results in decreased susceptibility to [Lipopolysaccharides results in increased phosphorylation of NFKBIA protein] (PMID 20833156)
- surfactin peptide results in decreased susceptibility to [Lipopolysaccharides affects the localization of RELA protein] (PMID 20833156)
- surfactin peptide results in decreased susceptibility to [Lipopolysaccharides results in increased secretion of TNF protein] (PMID 20833156)

Effects on cell and tissue processes:
- surfactin peptide results in increased intrinsic apoptotic signaling pathway in response to endoplasmic reticulum stress, in Osteoblasts, Cell Line, Tumor (PMID 34850538)
- surfactin peptide results in increased IRE1-mediated unfolded protein response, in Osteoblasts, Cell Line, Tumor (PMID 34850538)
- 1,2-bis(2-aminophenoxy)ethane N,N,N',N'-tetraacetic acid acetoxymethyl ester inhibits the reaction [surfactin peptide results in increased negative regulation of cell population proliferation], in Osteoblasts, Cell Line, Tumor (PMID 34850538)
- 4-methylumbelliferone 8-carbaldehyde inhibits the reaction [surfactin peptide results in increased negative regulation of cell population proliferation], in Osteoblasts, Cell Line, Tumor (PMID 34850538)
- benzoylcarbonyl-aspartyl-glutamyl-valyl-aspartyl-fluoromethyl ketone inhibits the reaction [surfactin peptide results in increased negative regulation of cell population proliferation], in Osteoblasts, Cell Line, Tumor (PMID 34850538)
- KIRA6 inhibits the reaction [surfactin peptide results in increased negative regulation of cell population proliferation], in Osteoblasts, Cell Line, Tumor (PMID 34850538)
- pyrazolanthrone inhibits the reaction [surfactin peptide results in increased negative regulation of cell population proliferation], in Osteoblasts, Cell Line, Tumor (PMID 34850538)
- surfactin peptide results in increased negative regulation of cell population proliferation, in Osteoblasts, Cell Line, Tumor (PMID 34850538)
- surfactin peptide results in increased negative regulation of mitochondrial membrane potential, in Osteoblasts, Cell Line, Tumor (PMID 34850538)
- surfactin peptide results in increased positive regulation of cytosolic calcium ion concentration, in Osteoblasts, Cell Line, Tumor (PMID 34850538)
- surfactin peptide results in increased positive regulation of JNK cascade, in Osteoblasts, Cell Line, Tumor (PMID 34850538)
- surfactin peptide results in increased positive regulation of mitochondrial membrane permeability involved in apoptotic process, in Osteoblasts, Cell Line, Tumor (PMID 34850538)
- surfactin peptide results in increased positive regulation of release of cytochrome c from mitochondria, in Osteoblasts, Cell Line, Tumor (PMID 34850538)
- Acetylcysteine inhibits the reaction [surfactin peptide results in increased reactive oxygen species metabolic process], in Osteoblasts, Cell Line, Tumor (PMID 34850538)
- Acetylcysteine inhibits the reaction [[surfactin peptide results in increased reactive oxygen species metabolic process] which results in increased abundance of Reactive Oxygen Species], in Osteoblasts, Cell Line, Tumor (PMID 34850538)
- surfactin peptide results in increased reactive oxygen species metabolic process, in Osteoblasts, Cell Line, Tumor (PMID 34850538)
- [surfactin peptide results in increased reactive oxygen species metabolic process] which results in increased abundance of Reactive Oxygen Species, in Osteoblasts, Cell Line, Tumor (PMID 34850538)
- surfactin peptide affects viral envelope, in Liver, Cell Line, Tumor (PMID 31462558)
- [Peptidoglycan results in increased abundance of surfactin peptide] which results in decreased viral life cycle, in Liver, Cell Line, Tumor (PMID 31462558)
- surfactin peptide results in decreased viral life cycle, in Liver, Cell Line, Tumor (PMID 31462558)
